mir430c-3 (ZFIN:ZDB-MIRNAG-090929-215)
Organism: Danio rerio
Type: Gene Ontology causal activity model

Annotated activities:
- mir430c-3 acts causally upstream of or within ventricular system development [PMID 20448148]